# S-adenosyl-L-methionine:3',4',5-trihydroxy-3,7-dimethoxyflavone 4'-O-methyltransferase
KEGG reaction R03456

## Equation
S-Adenosyl-L-methionine + 3,7-Di-O-methylquercetin <=> S-Adenosyl-L-homocysteine + 3,7,4'-Tri-O-methylquercetin

## Compounds
  S-Adenosyl-L-methionine (C00019, C15H22N6O5S)
  S-Adenosyl-L-homocysteine (C00021, C14H20N6O5S)
  3,7-Di-O-methylquercetin (C01265, C17H14O7)
  3,7,4'-Tri-O-methylquercetin (C04444, C18H16O7)

## Substrate-product pairs
  S-Adenosyl-L-methionine / S-Adenosyl-L-homocysteine (RC00003)
  3,7-Di-O-methylquercetin / 3,7,4'-Tri-O-methylquercetin (RC00392)

## Pathways
  Flavone and flavonol biosynthesis (map00944)
  Biosynthesis of secondary metabolites (map01110)

## Enzymes
  3,7-dimethylquercetin 4'-O-methyltransferase (EC 2.1.1.83)

## Comment
  3,7-dimethylquercitin 4'-O-methyltransferase

## Cross-references
  RHEA: 21835
